2,6-Dichlorophenol (cpd04371) in ModelSEED biochemistry

formula C6H3Cl2O, charge -1, mass 161.0; SMILES [O-]c1c(Cl)cccc1Cl; InChIKey HOLHYSJJBXSLMV-UHFFFAOYSA-M

Synonyms: 2,6-DCP

KEGG C07096; MetaCyc CPD-10865

Consumed in:
- NADH + O2 + 2 H+ + 2,6-Dichlorophenol => H2O + NAD + 2,6-Dichlorohydroquinone (rxn03748, EC 1.14.13.-)
- 2,6-Dichlorophenol + Donor-H2 <=> Cl- + 2-Chlorophenol + Acceptor (rxn20865, EC 1.97.1.-)